Targeting oncogenic mutations in colorectal cancer using cryptotanshinone
Targeting oncogenic mutations in colorectal cancer using cryptotanshinone. Haswanth Vundavilli, et al. PLoS One. 2021;16(2):e0247190. PMC7888617, Fig 2

We constructed this pathway of gene regulatory network of CRC using literature. A black arrow denotes activation and a red arrow denotes inhibition. The legends explain the role of different bounding boxes.

Possible Homo sapiens genes, matched automatically to the figure's text: PTEN, GSK3B, CCND1, TSC2, TSC1, RHEB, ERBB2, PIK3CA, NRG1, ERBB3, MTOR, GRB2, BAD, BCL2, PDPK1, RPS6KB1, WNT16, WNT11, CTNNB1, APC, RAC1, IRS1, SRF, ELK1, HBEGF, FOS, JUN, EGFR, ELK4, EGF, STAT3, SP1, SMAD3, SMAD2
